Pathway figure: Schematic outline of fatty acid synthesis in apicomplexans
Paper: Make It or Take It: Fatty Acid Metabolism of Apicomplexan Parasites . Jolly Mazumdar, et al. Eukaryot Cell. 2007 Oct;6(10):1727-1735. PMC2043401, F1
Candidate Homo sapiens genes, from OCR of the figure and alias matching: CP, LIPB, LIPA, MAL, FAS

Caption: A schematic outline of fatty acid synthesis in apicomplexans. Enzymes that are engaged in fatty acid synthesis are shown in red, those providing precursors in blue. Glycolysis in the cytoplasm produces phosphoenolpyruvate (PEP), which is imported into the apicoplast by triosephosphate transporters (TPTs) and converted to acetyl-CoA by the subsequent action of PK and PDH. Acetyl-CoA (Act-CoA) and malonyl-CoA (Mal-CoA) produced by ACCase are funneled into the apicoplast FASII pathway (FabD, -H, -G, -Z, -I, and -B/F), resulting in the formation of fatty acids (FA) and octanoyl-ACP (Oct-ACP). The latter is the precursor for PDH lipoylation. The activity of endoplasmic reticulum (ER)-resident ELO results in the production of long-chain fatty acids (LCFA) used for phospholipid (PL) synthesis. Substrates for ELO might be host cell-derived or apicoplast-produced fatty acids (the source of malonyl-CoA is unclear; in T. gondii and C. parvum, it might be supplied by ACCase2). FASI likely acts as an elongating enzyme, and the products of PKS are currently unknown (the presence of FASI, PKS, and ACCase2 appears linked). Note that these pathways occur in different combinations in different apicomplexans and that the compartmentalization and activity shown for some of the enzymes has not been experimentally validated yet. HK, hexokinase; PGI, phosphoglucose isomerase; PFK, phosphofructokinase; ALD, aldolase; TPI, triose phosphate isomerase; DHAP, dihydroxyacetone phosphate.
